Organism: Mus musculus
Source: miRTarBase
Content: experimentally tested microRNA to target interactions; genes are those of the organism named

Weak evidence from HITS-CLIP聽, PMID 24038734 (2):
P2ry1 Zxda

microRNA: hsa-miR-19b-2-5p
